Reaction class: C1x-C8x:*-*:C8y+C8y-C8y+C8y; N1y-N5x:Z-*:C2y+C2y-C8y+C8y; N2x-N4y:*-Z:C2y+C2y-C8y+C8y; N4x-N4y:*-Z:C8y+C8y-C8y+C8y; N4y-N5x:Z-*:C8y+C8y-C8y+C8y; Z-Z:N1y+N4y+*+*-*+*+N4y+N4y:*-*
KEGG reaction class RC03472 (atom-type changes at the reaction centre, the different atoms and the matched atoms)

Substrate-product pairs:
* Cobalt-precorrin 3 / Cobalt-factor III

Reactions:
* Cobalt-factor III <=> Cobalt-precorrin 3 (R08716)
